EC 4.1.2.B12: ferulate aldolase (BRENDA)

Protein in Vanilla planifolia: studied in [Gallage 2014]
Substrates and products in Vanilla planifolia: ferulate + H2O -> vanillin + acetate [Gallage 2014]; ferulic acid 4-O-beta-D-glucopyranoside -> vanillin 4-O-beta-D-glucopyranoside + acetyl-CoA [Gallage 2014]; no activity with p-coumaric acid, caffeic acid, p-coumaric acid glucoside, caffeic acid glucoside, feruloyl-CoA, p-coumaroyl-CoA. and caffeoyl-CoA [Gallage 2014]
Cofactors in Vanilla planifolia: ATP and NAD+ are not required as cofactors [Gallage 2014]
Source tissue in Vanilla planifolia: plant epidermis [Gallage 2014]; seedpod [Gallage 2014]
Subunits in Vanilla planifolia: x * 36000, SDS-PAGE [Gallage 2014]; x * 39150, calculated from amino acid sequence [Gallage 2014]
Cloning in Vanilla planifolia: expressed in Saccharomyces cerevisiae strain Y06460 and Nicotiana benthamiana [Gallage 2014]
Names used in Vanilla planifolia: VAN [Gallage 2014]

References:
[Gallage 2014] Gallage, N.J.; Hansen, E.H.; Kannangara, R.; Olsen, C.E.; Motawia, M.S.; Jorgensen, K.; Holme, I.; Hebelstrup, K.; Grisoni, M.; Moller, B.L. Vanillin formation from ferulic acid in Vanilla planifolia is catalysed by a single enzyme (2014), Nat. Commun., 5, 4037 .